An enzyme

Name of this enzyme: Transferred to
EC 3.6.3.17
Class: Hydrolases > Acting on acid anhydrides > Acting on acid anhydrides to catalyse transmembrane movement of substances

## Comment
Transferred entry: monosaccharide-transporting ATPase. Now covered by various ABC-type monosaccharide transporters in sub-subclass EC 7.5.2.

## History
EC 3.6.3.17 created 2000, deleted 2019
